Metabolic Targeting of Malignant Tumors: Small-Molecule Inhibitors of Bioenergetic Flux
Metabolic Targeting of Malignant Tumors: Small-Molecule Inhibitors of Bioenergetic Flux. Saroj P. Mathupala. Recent Pat Anticancer Drug Discov. ;6(1):6-14. PMC3385861, F1

The major metabolic pathways of tumors have been targeted at multiple stages in various patents and patent applications that were submitted during the past year.Glucose transport into the tumor via GluT (1) for tumor detection; new analogs of classical glycolysis inhibitor 2-deoxyglucose (2-DG) (2); multiple steps of the glycolytic pathway beyond fructose-6-phosphate (F-6-P) and pyruvate (3); the redirection of pyruvate away from lactate formation at the mitochondrial entry step (4); lactate efflux from tumors (5); inhibition of the tricarboxylic acid (TCA) cycle (6); “short-circuiting” of mitochondrial inner membrane to generate hyperthermic conditions (7); inhibition of the electron transport chain (8); target the HIF-1 alpha factor (9); inhibit fatty acid synthase and associated pathways (10); target aberrant amino acid metabolism (11); alter the redox status of the tumor cell (12); and use the low pH generated within the tumor microenvironment for “targeted drug delivery” (13).
